Type: complex
Organism: Homo sapiens

Targets:
[this complex] increases the expression of MYOG by transcriptional regulation. PMID 17194702

Regulator: Myog/SWI/SNF complex
Identifier: SIGNOR-C94
Members: MYOG, MEF2D, SWI/SNF complex